Estrane conjugates
==================

SwissLipids class SLM:000782308.
Parent class: Estrane derivatives
ChEBI: CHEBI:167107
Lipid structures in the class: 28